Reaction: H2O + Vinyl butyrate <-> Butanoate + Polyvinyl alcohol (SABIO-RK)

Alicyclobacillus acidocaldarius: carboxylesterase (EC 3.1.1.1), Q7SIG1. Source: Substrate specificity and kinetic properties of enzymes belonging to the hormone-sensitive lipase family: comparison with non-lipolytic and lipolytic carboxylesterases (PMID 16325466).
  - Vinyl butyrate + H2O => Polyvinyl alcohol + Butanoate; pH 7, 25 °C; concentration(Vinyl butyrate) 0 to 0.078 M, Km(Vinyl butyrate) 0.003 M, kcat 1930 s^-1
Archaeoglobus fulgidus: carboxylesterase (EC 3.1.1.1), AF_1716 (O28558). Source: Substrate specificity and kinetic properties of enzymes belonging to the hormone-sensitive lipase family: comparison with non-lipolytic and lipolytic carboxylesterases (PMID 16325466).
  - H2O + Vinyl butyrate => Butanoate + Polyvinyl alcohol; pH 7, 25 °C; concentration(Vinyl butyrate) 0 to 0.078 M, kcat 210 s^-1, Km(Vinyl butyrate) 0.0025 M
Aspergillus niger: carboxylesterase (EC 3.1.1.1), estA (Q6ED33). Source: Substrate specificity and kinetic properties of enzymes belonging to the hormone-sensitive lipase family: comparison with non-lipolytic and lipolytic carboxylesterases (PMID 16325466).
  - H2O + Vinyl butyrate => Butanoate + Polyvinyl alcohol; pH 7, 25 °C; kcat 25 s^-1, Km(Vinyl butyrate) 0.002 M, concentration(Vinyl butyrate) 0 to 0.078 M
Bacillus subtilis: carboxylesterase (EC 3.1.1.1), lipA (O32129). Source: Substrate specificity and kinetic properties of enzymes belonging to the hormone-sensitive lipase family: comparison with non-lipolytic and lipolytic carboxylesterases (PMID 16325466).
  - Vinyl butyrate + H2O => Polyvinyl alcohol + Butanoate; pH 7, 25 °C; Km(Vinyl butyrate) 0.04 M, kcat 635 s^-1, concentration(Vinyl butyrate) 0 to 0.078 M
Cavia porcellus: carboxylesterase (EC 3.1.1.1), PNLIPRP2 (P81139). Source: Substrate specificity and kinetic properties of enzymes belonging to the hormone-sensitive lipase family: comparison with non-lipolytic and lipolytic carboxylesterases (PMID 16325466).
  - H2O + Vinyl butyrate => Butanoate + Polyvinyl alcohol; tissue pancreas; pH 7, 25 °C; concentration(Vinyl butyrate) 0 to 0.078 M, kcat 200 s^-1, Km(Vinyl butyrate) 0.02 M
Fusarium solani: carboxylesterase (EC 3.1.1.1). Source: Substrate specificity and kinetic properties of enzymes belonging to the hormone-sensitive lipase family: comparison with non-lipolytic and lipolytic carboxylesterases (PMID 16325466).
  - Vinyl butyrate + H2O => Polyvinyl alcohol + Butanoate; recombinant; pH 7, 25 °C; kcat 50 s^-1, Km(Vinyl butyrate) 0.012 M, concentration(Vinyl butyrate) 0 to 0.078 M
Homo sapiens: carboxylesterase (EC 3.1.1.1), PNLIP (P16233). Source: Substrate specificity and kinetic properties of enzymes belonging to the hormone-sensitive lipase family: comparison with non-lipolytic and lipolytic carboxylesterases (PMID 16325466).
  - Vinyl butyrate + H2O => Polyvinyl alcohol + Butanoate; tissue pancreas; pH 7, 25 °C; concentration(Vinyl butyrate) 0 to 0.078 M, kcat 625 s^-1, Km(Vinyl butyrate) 0.025 M
Homo sapiens: carboxylesterase (EC 3.1.1.1), LIPE (Q05469). Source: Substrate specificity and kinetic properties of enzymes belonging to the hormone-sensitive lipase family: comparison with non-lipolytic and lipolytic carboxylesterases (PMID 16325466).
  - Vinyl butyrate + H2O => Butanoate + Polyvinyl alcohol; recombinant; pH 7, 25 °C; concentration(Vinyl butyrate) 0 to 0.078 M, kcat 210 s^-1, Km(Vinyl butyrate) 0.011 M
Mycobacterium tuberculosis: carboxylesterase (EC 3.1.1.1), nlhH (P9WK87). Source: Substrate specificity and kinetic properties of enzymes belonging to the hormone-sensitive lipase family: comparison with non-lipolytic and lipolytic carboxylesterases (PMID 16325466).
  - Vinyl butyrate + H2O => Polyvinyl alcohol + Butanoate; pH 7, 25 °C; concentration(Vinyl butyrate) 0 to 0.078 M, Km(Vinyl butyrate) 0.002 M
Rhizomucor miehei: carboxylesterase (EC 3.1.1.1), P19515. Source: Substrate specificity and kinetic properties of enzymes belonging to the hormone-sensitive lipase family: comparison with non-lipolytic and lipolytic carboxylesterases (PMID 16325466).
  - H2O + Vinyl butyrate => Polyvinyl alcohol + Butanoate; pH 7, 25 °C; concentration(Vinyl butyrate) 0 to 0.078 M, kcat 5390 s^-1, Km(Vinyl butyrate) 0.015 M
Sus scrofa: carboxylesterase (EC 3.1.1.1), Q29550. Source: Substrate specificity and kinetic properties of enzymes belonging to the hormone-sensitive lipase family: comparison with non-lipolytic and lipolytic carboxylesterases (PMID 16325466).
  - H2O + Vinyl butyrate => Butanoate + Polyvinyl alcohol; tissue liver; pH 7, 25 °C; Km(Vinyl butyrate) 0.002 M, concentration(Vinyl butyrate) 0 to 0.078 M, kcat 460 s^-1
Thermomyces lanuginosus: carboxylesterase (EC 3.1.1.1), LIP (O59952). Source: Substrate specificity and kinetic properties of enzymes belonging to the hormone-sensitive lipase family: comparison with non-lipolytic and lipolytic carboxylesterases (PMID 16325466).
  - H2O + Vinyl butyrate => Butanoate + Polyvinyl alcohol; pH 7, 25 °C; kcat 2600 s^-1, concentration(Vinyl butyrate) 0 to 0.078 M, Km(Vinyl butyrate) 0.02 M